Reaction: diphosphate (MNXM11) + H(+) (MNXM1) + a nucleoside diphosphate-hexose (MNXM741483) = Hexose 1-phosphate (MNXM56480) + a nucleoside triphosphate (MNXM729014)
Mass and charge balanced.
Compounds:
- diphosphate (MNXM11; chebi:33019), HO7P2, charge -3, SMILES [H]OP(=O)([O-])OP(=O)([O-])[O-]
- H(+) (MNXM1; mnx:PROTON), H, charge 1, SMILES [H+]
- a nucleoside diphosphate-hexose (MNXM741483; metacycM:NDP-HEXOSE), C11H18O14P2*2, charge -2, SMILES [*][C@@H]1[C@H](O)[C@@H](COP(=O)([O-])OP(=O)([O-])OC2OC(CO)C(O)C(O)C2O)O[C@H]1[*]
- Hexose 1-phosphate (MNXM56480; keggC:C01002), C6H13O9P, charge 0, SMILES O=P(O)(O)OC1OC(CO)C(O)C(O)C1O
- a nucleoside triphosphate (MNXM729014; metacycM:Nucleoside-Triphosphates), C5H7O12P3*2, charge -4, SMILES [*][C@@H]1[C@H](O)[C@@H](COP(=O)([O-])OP(=O)([O-])OP(=O)([O-])[O-])O[C@H]1[*]

The same reaction in each source database:
- MetaCyc: a nucleoside triphosphate + a hexose 1-phosphate + H+ = a nucleoside diphosphate-hexose + diphosphate

Names: nucleoside-triphosphate-aldose-1-phosphate nucleotidyltransferase
EC numbers: 2.7.7.28 (nucleoside-triphosphate-aldose-1-phosphate nucleotidyltransferase)
Source identifiers: MetaCyc 2.7.7.28-RXN
MetaNetX MNXR148046
